Reaction: CMP + H(+) + alpha-Kdo-(2->8)-alpha-Kdo-(2->4)-alpha-Kdo-(2->6)-lipid IVA (E. coli) = alpha-Kdo-(2->4)-alpha-Kdo-(2->6)-lipid IVA (E. coli) + CMP-3-deoxy-beta-D-manno-octulosonate
Mass and charge balanced.
Compounds:
- CMP (MNXM1103302; chebi:60377), C9H12N3O8P, charge -2, SMILES NC1=NC(=O)N([C@@H]2O[C@H](COP(=O)([O-])[O-])[C@@H](O)[C@H]2O)C=C1
- H(+) (MNXM1; mnx:PROTON), H, charge 1, SMILES [H+]
- alpha-Kdo-(2->8)-alpha-Kdo-(2->4)-alpha-Kdo-(2->6)-lipid IVA (E. coli) (MNXM4884; chebi:86234), C92H159N2O44P2, charge -7, SMILES CCCCCCCCCCC[C@@H](O)CC(=O)N[C@H]1[C@H](OC[C@H]2O[C@H](OP(=O)([O-])[O-])[C@H](NC(=O)C[C@H](O)CCCCCCCCCCC)[C@@H](OC(=O)C[C@H](O)CCCCCCCCCCC)[C@@H]2O)O[C@H](CO[C@]2(C(=O)[O-])C[C@@H](O[C@]3(C(=O)[O-])C[C@@H](O)[C@@H](O)[C@@H]([C@H](O)CO[C@]4(C(=O)[O-])C[C@@H](O)[C@@H](O)[C@@H]([C@H](O)CO)O4)O3)[C@@H](O)[C@@H]([C@H](O)CO)O2)[C@@H](OP(=O)([O-])[O-])[C@@H]1OC(=O)C[C@H](O)CCCCCCCCCCC
- alpha-Kdo-(2->4)-alpha-Kdo-(2->6)-lipid IVA (E. coli) (MNXM1104740; chebi:60365), C84H148N2O37P2, charge -6, SMILES CCCCCCCCCCC[C@@H](O)CC(=O)N[C@H]1[C@H](OC[C@H]2O[C@H](OP(=O)([O-])[O-])[C@H](NC(=O)C[C@H](O)CCCCCCCCCCC)[C@@H](OC(=O)C[C@H](O)CCCCCCCCCCC)[C@@H]2O)O[C@H](CO[C@]2(C(=O)[O-])C[C@@H](O[C@]3(C(=O)[O-])C[C@@H](O)[C@@H](O)[C@@H]([C@H](O)CO)O3)[C@@H](O)[C@@H]([C@H](O)CO)O2)[C@@H](OP(=O)([O-])[O-])[C@@H]1OC(=O)C[C@H](O)CCCCCCCCCCC
- CMP-3-deoxy-beta-D-manno-octulosonate (MNXM1364525; chebi:85987), C17H24N3O15P, charge -2, SMILES NC1=NC(=O)N([C@@H]2O[C@H](COP(=O)([O-])O[C@@]3(C(=O)[O-])C[C@@H](O)[C@@H](O)[C@@H]([C@H](O)CO)O3)[C@@H](O)[C@H]2O)C=C1

The same reaction in each source database:
- KEGG: KDO2-lipid IVA + CMP-3-deoxy-D-manno-octulosonate <=> alpha-Kdo-(2->8)-alpha-Kdo-(2->4)-alpha-Kdo-(2->6)-lipid IVA + CMP
- Rhea: alpha-Kdo-(2->4)-alpha-Kdo-(2->6)-lipid IVA (E. coli) + CMP-3-deoxy-beta-D-manno-octulosonate = alpha-Kdo-(2->8)-alpha-Kdo-(2->4)-alpha-Kdo-(2->6)-lipid IVA (E. coli) + CMP + H(+)
- ModelSEED: CMP-KDO + kdo2-lipid iva = CMP + H+ + alpha-Kdo-(2->8)-alpha-Kdo-(2->4)-alpha-Kdo-(2->6)-lipid IVA

Names: CMP-3-deoxy-D-manno-oct-2-ulosonate:(KDO)2-lipid IVA 3-deoxy-D-manno-oct-2-ulosonate transferase [(2->8) glycosidic bond-forming]; (KDO)2-lipid IVA (2-8) 3-deoxy-D-manno-octulosonic acid transferase; 3-deoxy-D-manno-oct-2-ulosonic acid transferase; 3-deoxy-manno-octulosonic acid transferase; KDO transferase; R09763; kdtA (gene name); waaA (gene name); (Kdo)2-lipid IVA (2-8) 3-deoxy-D-manno-octulosonic acid transferase
EC numbers: 2.4.99.14 ((Kdo)2-lipid IVA (2-8) 3-deoxy-D-manno-octulosonic acid transferase)
Source identifiers: KEGG R09763, Rhea 28154, ModelSEED rxn16607
MetaNetX MNXR198050
